# serine acetyltransferase (Serine acetyltransferase, cysE, UniProt P0A9D4)

Organism: Escherichia coli K-12
EC: 2.3.1.30
Copies in the complex: 6

## Function
Involved in transferase activity. Acetyl-CoA + L-serine = CoA + O-acetyl-L- serine.

## Reactions catalysed
L-Serine + Acetyl-CoA => Coenzyme A + O-Acetylserine